Caption: DNA repair pathway choice and the effect of AKT (green lines: successful pathway; red lines: failing pathway). Critical DNA lesions are induced by methylating agents, IR, cisplatin, and TOPs inhibitors. Eukaryotes have developed different DNA repair pathways to deal with the different types of DNA damage. The thick grey lines represent the pathway that successfully repairs DNA adducts, and the thin grey lines represent the process for forming DSBs, which is necessary to trigger apoptosis or cell senescence. AKT participates in this process on many levels.
Paper: Role of AKT signaling in DNA repair and clinical response to cancer therapy. Qun Liu, et al. Neuro Oncol. 2014 Oct;16(10):1313-1323. PMC4165418, F2
Pathway figure: DNA repair pathway choice and the effect of AKT (green lines: successful pathway; red lines: failing pathway)
